Curated chemical-gene interactions, Comparative Toxicogenomics Database
Organism: Sus scrofa

Effects on cell and tissue processes:
- [bisphenol A affects amino acid metabolic process] which results in decreased abundance of the compound, in Endometrium, Cells, Cultured, Organoids (PMID 38848930)
- [bisphenol A affects amino acid metabolic process] which results in decreased secretion of the compound, in Endometrium, Cells, Cultured, Organoids, Extracellular Fluid (PMID 38848930)
- [deoxynivalenol affects amino acid metabolic process] which affects the abundance of the compound, in Jejunum, Enterocytes, Cell Line (PMID 37257635)

Compound: Phenylalanine (MeSH D010649)
